Organism: Saccharomyces cerevisiae S288C
Source: Saccharomyces Genome Database

Repressed targets (1):
- NUD1 (YOR373W), Nud1p: Western blot

Regulator: DMA2
Regulator gene: YNL116W, ubiquitin-conjugating protein DMA2
